Relations of Homo sapiens CYP4F8 in Recon X, through Pathway Commons
The pairs below are inferred automatically from reactions and complexes. Any citations are for those, not for the pair itself.

CYP4F8 catalyses a step that follows the step catalysed by ACSL1 [PMID 9694844, 9784915]; ACSL3 [PMID 9694844, 9784915]; ACSL4 [PMID 9694844, 9784915]; ACSL5 [PMID 9694844, 9784915]; EPHX1; HSD17B2 [PMID 8099587, 9380738]; HSD17B7 [PMID 9380738, 12732193]; SLC27A2 [PMID 9694844, 9784915]; STS [PMID 2668275, 6957717, 10337002, 12038704].
CYP4F8 catalyses a step that precedes the step catalysed by ACSL1 [PMID 9694844, 9784915]; ACSL3 [PMID 9694844, 9784915]; ACSL4 [PMID 9694844, 9784915]; ACSL5 [PMID 9694844, 9784915]; ACSS1 [PMID 4140137, 4190298, 10405341]; ACSS2 [PMID 4140137, 4190298, 10405341]; ACSS3 [PMID 4140137, 4190298, 10405341]; ALDH1L1 [PMID 10405341]; EPHX1; ESD [PMID 4436331, 8460164, 10405341]; HADH [PMID 10405341, 10727395]; HSD17B10 [PMID 10405341, 10727395]; HSD17B4 [PMID 10405341, 10727395]; MTHFD1 [PMID 10405341]; SLC26A4 [PMID 10405341, 12759755]; SLC27A2 [PMID 9694844, 9784915]; SLC7A9 [PMID 10405341, 12739169]; TUBA8 [PMID 10405341, 10727395].
CYP4F8 controls consumption of 17beta-estradiol [PMID 9380738]; arachidonate [PMID 8651708, 10405341, 11162607, 15579107]; benzo[a]pyrene; dibenzo[a,l]pyrene; estrone [PMID 10337002, 12038704]; lanosterol [PMID 10405341].
CYP4F8 controls production of 11,12-EET [PMID 8651708]; 14,15-EET [PMID 8651708]; 16alpha-hydroxyestrone [PMID 10337002, 12038704]; 2-hydroxy-17beta-estradiol [PMID 9380738]; 4,4-dimethyl-5alpha-cholesta-8,14,24-trien-3beta-ol [PMID 10405341]; 5,6-EET [PMID 8651708]; 8,9-EET [PMID 8651708]; FAD [PMID 8651708]; formate [PMID 10405341].